L-arginine biosynthesis in Limosilactobacillus fermentum (strain NBRC 3956 / LMG 18251) (Lactobacillus fermentum)

Class: Amino-acid biosynthesis

Sub-pathway: N(2)-acetyl-L-ornithine from L-glutamate
Step 3 of 4: N-acetyl-gamma-glutamyl-phosphate reductase, gene argC (LAF_0726), UniProt B2GBN0, EC 1.2.1.38
  N-acetyl-L-glutamate 5-semialdehyde + phosphate + NADP(+) = N-acetyl-L-glutamyl 5-phosphate + NADPH + H(+) [RHEA:21588]
  Location: Cytoplasm
  Function: Catalyzes the NADPH-dependent reduction of N-acetyl-5-glutamyl phosphate to yield N-acetyl-L-glutamate 5-semialdehyde.
  Evidence for the pathway: by sequence model

Sub-pathway: carbamoyl phosphate from bicarbonate
Step 1 of 1: Carbamoyl phosphate synthase large chain, gene carB (LAF_1202), UniProt B2GD06, EC 6.3.4.16, 6.3.5.5
  hydrogencarbonate + L-glutamine + 2 ATP + H2O = carbamoyl phosphate + L-glutamate + 2 ADP + phosphate + 2 H(+) [RHEA:18633]
  hydrogencarbonate + NH4(+) + 2 ATP = carbamoyl phosphate + 2 ADP + phosphate + 2 H(+) [RHEA:18029]
  Cofactors: Mg(2+), Mn(2+)
  Function: Large subunit of the glutamine-dependent carbamoyl phosphate synthetase (CPSase). CPSase catalyzes the formation of carbamoyl phosphate from the ammonia moiety of glutamine, carbonate, and phosphate donated by ATP, constituting the first step of 2 biosynthetic pathways, one leading to arginine and/or urea and the other to pyrimidine nucleotides. The large subunit (synthetase) binds the substrates ammonia (free or transferred from glutamine from the small subunit), hydrogencarbonate and ATP and carries out an ATP-coupled ligase reaction, activating hydrogencarbonate by forming carboxy phosphate which reacts with ammonia to form carbamoyl phosphate.
  Evidence for the pathway: by sequence model

Sub-pathway: L-arginine from L-ornithine and carbamoyl phosphate
Step 3 of 3: Argininosuccinate lyase, gene argH (LAF_1624), UniProt B2GE78, EC 4.3.2.1
  2-(N(omega)-L-arginino)succinate = fumarate + L-arginine [RHEA:24020]
  Location: Cytoplasm
  Evidence for the pathway: by sequence model
